Organism: Rattus norvegicus
Source: CORUM 5.0

Subunits:
1. Kif3a
2. Pard3
3. Prkcz

Complex: Par-3-KIF3A-PKC-zeta complex